# Exendin-1 (UniProt P04203, HMDBP14612); also called Helospectin I, Helospectin-1, VIP-like 1

Organism: Heloderma suspectum
Specific function: O-linked and free exendin-1 and exendin-1b have vasoactive intestinal peptide(VIP)/secretin-like biological activities. They interact with rat and human VIP receptors 1 (VIPR1) and 2 (VIPR2), with the highest affinity for the human VIPR2. They induce hypotension that is mediated by relaxation of cardiac smooth muscle.
Domains: Hormone_2 (PF00123)

## Gene Ontology
Biological process: regulation of blood pressure
Cellular component: extracellular region
Molecular function: hormone activity; toxin activity

## References
PMID 19837656, PMID 10880980, PMID 9928018, PMID 15003357, PMID 6207171